Curated chemical-gene interactions, Comparative Toxicogenomics Database (part 46 of 50)
Organism: Mus musculus

- Genistein inhibits the reaction [the compound results in increased positive regulation of NF-kappaB transcription factor activity], in RAW 264.7 Cells (PMID 15832817)
- genistin inhibits the reaction [the compound results in increased positive regulation of NF-kappaB transcription factor activity], in RAW 264.7 Cells (PMID 15832817)
- licochalcone B analog inhibits the reaction [the compound results in increased positive regulation of NF-kappaB transcription factor activity], in Blood, Macrophages, Cell Line, Transformed (PMID 25451593)
- the compound affects positive regulation of NF-kappaB transcription factor activity, in Macrophages, Cell Line, Tumor (PMID 23727179, 23774260)
- the compound affects positive regulation of NF-kappaB transcription factor activity, in Macrophages, Cell Line (PMID 15733543, 23348408, 23352929)
- the compound affects positive regulation of NF-kappaB transcription factor activity, in Microglia, Cell Line (PMID 24365262, 24859013)
- [the compound co-treated with Cannabidiol analog] results in decreased positive regulation of NF-kappaB transcription factor activity, in RAW 264.7 Cells (PMID 30796934)
- [the compound co-treated with Cannabidiol] results in decreased positive regulation of NF-kappaB transcription factor activity, in RAW 264.7 Cells (PMID 30796934)
- the compound results in increased positive regulation of NF-kappaB transcription factor activity, in Blood, Macrophages, Cell Line, Transformed (PMID 25451593)
- the compound results in increased positive regulation of NF-kappaB transcription factor activity, in Microglia, Cell Line (PMID 23542513)
- the compound results in increased positive regulation of NF-kappaB transcription factor activity, in RAW 264.7 Cells (PMID 15748625, 15832817, 18981583)
- patchouli alcohol inhibits the reaction [the compound affects positive regulation of NF-kappaB transcription factor activity], in Macrophages, Cell Line (PMID 23348408)
- Plant Extracts inhibits the reaction [the compound affects positive regulation of NF-kappaB transcription factor activity], in Macrophages, Cell Line (PMID 23352929)
- platycodin D inhibits the reaction [the compound results in increased positive regulation of NF-kappaB transcription factor activity], in RAW 264.7 Cells (PMID 15748625)
- prosapogenin D methyl ester inhibits the reaction [the compound results in increased positive regulation of NF-kappaB transcription factor activity], in RAW 264.7 Cells (PMID 18981583)
- sanggenone C inhibits the reaction [the compound results in increased positive regulation of NF-kappaB transcription factor activity], in RAW 264.7 Cells (PMID 21612567)
- sanggenon O inhibits the reaction [the compound results in increased positive regulation of NF-kappaB transcription factor activity], in RAW 264.7 Cells (PMID 21612567)
- 3,3'-diindolylmethane inhibits the reaction [the compound results in increased positive regulation of NIK/NF-kappaB signaling], in Microglia, Cell Line (PMID 24162184)
- 3-methylquercetin inhibits the reaction [the compound affects positive regulation of NIK/NF-kappaB signaling], in Macrophages, Cell Line, Tumor (PMID 23774260)
- arvelexin analog inhibits the reaction [the compound results in increased positive regulation of NIK/NF-kappaB signaling], in Blood, Macrophages, Cell Line (PMID 25451575)
- beta-hydroxyisovalerylshikonin inhibits the reaction [the compound affects positive regulation of NIK/NF-kappaB signaling], in Microglia, Cell Line (PMID 24365262)
- copper protoporphyrin IX inhibits the reaction [the compound results in increased positive regulation of NIK/NF-kappaB signaling], in Macrophages, Cell Line (PMID 24003391)
- dimemorfan inhibits the reaction [the compound results in increased positive regulation of NIK/NF-kappaB signaling], in Microglia, Cell Line (PMID 18500357)
- Dinoprostone inhibits the reaction [copper protoporphyrin IX inhibits the reaction [the compound results in increased positive regulation of NIK/NF-kappaB signaling]], in Macrophages, Cell Line (PMID 24003391)
- Dinoprostone promotes the reaction [the compound results in increased positive regulation of NIK/NF-kappaB signaling], in Macrophages, Cell Line (PMID 24003391)
- DSF-27 compound inhibits the reaction [[the compound results in increased activity of SYK protein] which affects positive regulation of NIK/NF-kappaB signaling], in Microglia, Cell Line (PMID 24486434)
- flavokawain A inhibits the reaction [the compound affects positive regulation of NIK/NF-kappaB signaling], in Macrophages, Cell Line, Tumor (PMID 23727179)
- the compound affects positive regulation of NIK/NF-kappaB signaling, in Macrophages, Cell Line, Tumor (PMID 23727179, 23774260)
- the compound affects positive regulation of NIK/NF-kappaB signaling, in Macrophages, Cell Line (PMID 23348408)
- the compound affects positive regulation of NIK/NF-kappaB signaling, in Microglia, Cell Line (PMID 24365262)
- [the compound results in increased activity of SYK protein] which affects positive regulation of NIK/NF-kappaB signaling, in Microglia, Cell Line (PMID 24486434)
- [the compound results in increased degradation of NFKBIA protein] which results in increased positive regulation of NIK/NF-kappaB signaling, in RAW 264.7 Cells (PMID 34029560)
- [the compound results in increased localization of RELA protein] which results in increased positive regulation of NIK/NF-kappaB signaling, in RAW 264.7 Cells (PMID 34029560)
- the compound results in increased positive regulation of NIK/NF-kappaB signaling, in Microglia, Cell Line (PMID 18500357, 24162184)
- the compound results in increased positive regulation of NIK/NF-kappaB signaling, in Macrophages (PMID 23430110)
- the compound results in increased positive regulation of NIK/NF-kappaB signaling, in Cells, Cultured (PMID 23430110)
- the compound results in increased positive regulation of NIK/NF-kappaB signaling, in Blood, Macrophages, Cell Line (PMID 25451575)
- the compound results in increased positive regulation of NIK/NF-kappaB signaling, in Macrophages, Cell Line (PMID 24003391)
- the compound results in increased positive regulation of NIK/NF-kappaB signaling, in RAW 264.7 Cells (PMID 32187984)
- luteolin-7-O-glucuronide inhibits the reaction [the compound results in increased positive regulation of NIK/NF-kappaB signaling], in RAW 264.7 Cells (PMID 32187984)
- morroniside inhibits the reaction [[the compound results in increased degradation of NFKBIA protein] which results in increased positive regulation of NIK/NF-kappaB signaling], in RAW 264.7 Cells (PMID 34029560)
- morroniside inhibits the reaction [[the compound results in increased localization of RELA protein] which results in increased positive regulation of NIK/NF-kappaB signaling], in RAW 264.7 Cells (PMID 34029560)
- patchouli alcohol inhibits the reaction [the compound affects positive regulation of NIK/NF-kappaB signaling], in Macrophages, Cell Line (PMID 23348408)
- PML protein inhibits the reaction [the compound results in increased positive regulation of NIK/NF-kappaB signaling], in Cells, Cultured (PMID 23430110)
- PML protein inhibits the reaction [the compound results in increased positive regulation of NIK/NF-kappaB signaling], in Macrophages (PMID 23430110)
- 2,2'-dihydroxychalcone inhibits the reaction [the compound results in increased positive regulation of nitric oxide biosynthetic process], in Microglia, Cell Line (PMID 23942037)
- 2'-hydroxyflavanone inhibits the reaction [the compound results in increased positive regulation of nitric oxide biosynthetic process], in RAW 264.7 Cells (PMID 32800949)
- 2-tert-butylhydroquinone inhibits the reaction [the compound results in increased positive regulation of nitric oxide biosynthetic process], in Microglia, Cell Line (PMID 23942037)
- 3-(2-hydroxy-4-(1,1-dimethylheptyl)phenyl)-4-(3-hydroxypropyl)cyclohexanol inhibits the reaction [ridaifen-B inhibits the reaction [the compound results in increased positive regulation of nitric oxide biosynthetic process]], in RAW 264.7 Cells (PMID 29906493)
- 3-methylquercetin inhibits the reaction [the compound affects positive regulation of nitric oxide biosynthetic process], in Macrophages, Cell Line, Tumor (PMID 23774260)
- 4-cresol sulfate inhibits the reaction [[the compound co-treated with IFNG protein] results in increased positive regulation of nitric oxide biosynthetic process], in RAW 264.7 Cells (PMID 26784855)
- 4-cresol sulfate inhibits the reaction [the compound results in increased positive regulation of nitric oxide biosynthetic process], in RAW 264.7 Cells (PMID 26784855)
- 5-hydroxy-3,6,7,8,3',4'-hexamethoxyflavone inhibits the reaction [the compound results in increased positive regulation of nitric oxide biosynthetic process], in Microglia, Cell Line (PMID 23542513)
- [Alendronate co-treated with the compound] results in increased positive regulation of nitric oxide biosynthetic process, in RAW 264.7 Cells (PMID 20304105)
- Alendronate promotes the reaction [the compound results in increased positive regulation of nitric oxide biosynthetic process], in RAW 264.7 Cells (PMID 20304105)
- alismol inhibits the reaction [[the compound co-treated with IFNG protein] results in increased positive regulation of nitric oxide biosynthetic process], in RAW 264.7 Cells (PMID 10549876)
- alisol B monoacetate inhibits the reaction [[the compound co-treated with IFNG protein] results in increased positive regulation of nitric oxide biosynthetic process], in RAW 264.7 Cells (PMID 10549876)
- AM 281 inhibits the reaction [ridaifen-B inhibits the reaction [the compound results in increased positive regulation of nitric oxide biosynthetic process]], in RAW 264.7 Cells (PMID 29906493)
- arctigenin inhibits the reaction [the compound results in increased positive regulation of nitric oxide biosynthetic process], in Macrophages (PMID 21048310)
- arctiin inhibits the reaction [the compound results in increased positive regulation of nitric oxide biosynthetic process], in Macrophages (PMID 21048310)
- Arsenic Trioxide inhibits the reaction [the compound results in increased positive regulation of nitric oxide biosynthetic process], in Cells, Cultured (PMID 23106696)
- Arsenic Trioxide inhibits the reaction [the compound results in increased positive regulation of nitric oxide biosynthetic process], in Macrophages (PMID 23106696)
- balanophonin inhibits the reaction [[the compound results in increased positive regulation of nitric oxide biosynthetic process] which results in increased secretion of Nitric Oxide], in RAW 264.7 Cells (PMID 21191767)
- Benzofurans analog inhibits the reaction [the compound results in increased positive regulation of nitric oxide biosynthetic process], in RAW 264.7 Cells (PMID 30696844)
- Bile Acids and Salts analog inhibits the reaction [the compound results in increased positive regulation of nitric oxide biosynthetic process], in RAW 264.7 Cells (PMID 32738331)
- bisphenol A inhibits the reaction [[the compound co-treated with IFNG protein] results in increased positive regulation of nitric oxide biosynthetic process], in Macrophages, Peritoneal, Cells, Cultured (PMID 29718165)
- carnosol inhibits the reaction [the compound results in increased positive regulation of nitric oxide biosynthetic process], in Microglia, Cell Line (PMID 23942037)
- citronellol inhibits the reaction [the compound results in increased positive regulation of nitric oxide biosynthetic process], in RAW 264.7 Cells (PMID 20506077)
- coagulin-L inhibits the reaction [the compound results in increased positive regulation of nitric oxide biosynthetic process], in Macrophages, Cell Line (PMID 27568862)
- coagulin-L inhibits the reaction [the compound results in increased positive regulation of nitric oxide biosynthetic process], in Plasma (PMID 27568862)
- cobaltiprotoporphyrin inhibits the reaction [the compound results in increased positive regulation of nitric oxide biosynthetic process], in Microglia, Cell Line (PMID 23542513, 23942037)
- Curcumin analog inhibits the reaction [the compound results in increased positive regulation of nitric oxide biosynthetic process], in RAW 264.7 Cells (PMID 36156276)
- [Curcumin co-treated with piperine] inhibits the reaction [the compound results in increased positive regulation of nitric oxide biosynthetic process], in Microglia, Cell Line (PMID 23942037)
- dehydroevodiamine inhibits the reaction [the compound results in increased positive regulation of nitric oxide biosynthetic process], in Microglia, Cell Line (PMID 17109845)
- delphinidin 3-O-glucopyranoside inhibits the reaction [the compound affects positive regulation of nitric oxide biosynthetic process], in Microglia, Cell Line (PMID 23731018)
- Dexamethasone inhibits the reaction [the compound results in increased positive regulation of nitric oxide biosynthetic process], in Macrophages, Cell Line (PMID 27568862)
- Dexamethasone inhibits the reaction [the compound results in increased positive regulation of nitric oxide biosynthetic process], in Plasma (PMID 27568862)
- Dexamethasone inhibits the reaction [the compound results in increased positive regulation of nitric oxide biosynthetic process], in RAW 264.7 Cells (PMID 28906110, 32738331)
- dihydrotanshinone I inhibits the reaction [the compound results in increased positive regulation of nitric oxide biosynthetic process], in RAW 264.7 Cells (PMID 29496522)
- Dimethyl Fumarate inhibits the reaction [the compound results in increased positive regulation of nitric oxide biosynthetic process], in Microglia, Cell Line (PMID 23942037)
- Dithiothreitol inhibits the reaction [linderalactone inhibits the reaction [[the compound results in increased positive regulation of nitric oxide biosynthetic process] which results in increased abundance of Nitric Oxide]], in RAW 264.7 Cells (PMID 37741124)
- Drugs, Chinese Herbal inhibits the reaction [the compound results in increased positive regulation of nitric oxide biosynthetic process], in Microglia, Cell Line (PMID 17109845)
- ent-1,3,6,11-tetrahydroxykaur-16-ene-15-one 3,11-diacetate inhibits the reaction [the compound results in increased positive regulation of nitric oxide biosynthetic process], in Macrophages, Cell Line, Transformed (PMID 17541474)
- eriodictyol inhibits the reaction [the compound results in increased positive regulation of nitric oxide biosynthetic process], in Microglia, Cell Line (PMID 23942037)
- Estradiol inhibits the reaction [[the compound co-treated with IFNG protein] results in increased positive regulation of nitric oxide biosynthetic process], in Macrophages, Peritoneal, Cells, Cultured (PMID 29718165)
- evodiamine inhibits the reaction [the compound results in increased positive regulation of nitric oxide biosynthetic process], in Microglia, Cell Line (PMID 17109845)
- Farnesol inhibits the reaction [[Alendronate co-treated with the compound] results in increased positive regulation of nitric oxide biosynthetic process], in RAW 264.7 Cells (PMID 20304105)
- Genistein inhibits the reaction [the compound results in increased positive regulation of nitric oxide biosynthetic process], in RAW 264.7 Cells (PMID 15832817)
- Genistein inhibits the reaction [[the compound results in increased positive regulation of nitric oxide biosynthetic process] which results in increased abundance of Nitrogen Oxides], in RAW 264.7 Cells (PMID 15832817)
- genistin inhibits the reaction [the compound results in increased positive regulation of nitric oxide biosynthetic process], in RAW 264.7 Cells (PMID 15832817)
- genistin inhibits the reaction [[the compound results in increased positive regulation of nitric oxide biosynthetic process] which results in increased abundance of Nitrogen Oxides], in RAW 264.7 Cells (PMID 15832817)
- geraniol inhibits the reaction [[Alendronate co-treated with the compound] results in increased positive regulation of nitric oxide biosynthetic process], in RAW 264.7 Cells (PMID 20304105)
- geraniol inhibits the reaction [the compound results in increased positive regulation of nitric oxide biosynthetic process], in RAW 264.7 Cells (PMID 20506077)
- geranylgeraniol inhibits the reaction [[Alendronate co-treated with the compound] results in increased positive regulation of nitric oxide biosynthetic process], in RAW 264.7 Cells (PMID 20304105)
- helenalin inhibits the reaction [the compound results in increased positive regulation of nitric oxide biosynthetic process], in Macrophages (PMID 21048310)
- hinokiflavone inhibits the reaction [[the compound results in increased positive regulation of nitric oxide biosynthetic process] which results in increased abundance of Nitric Oxide], in RAW 264.7 Cells (PMID 29673161)
- HMOX1 protein affects the reaction [Plant Extracts inhibits the reaction [the compound affects positive regulation of nitric oxide biosynthetic process]], in Macrophages, Cell Line (PMID 23352929)
- homoeriodictyol inhibits the reaction [the compound results in increased positive regulation of nitric oxide biosynthetic process], in RAW 264.7 Cells (PMID 31850465)
- iodopravadoline inhibits the reaction [ridaifen-B inhibits the reaction [the compound results in increased positive regulation of nitric oxide biosynthetic process]], in RAW 264.7 Cells (PMID 29906493)
- isolariciresinol inhibits the reaction [[the compound results in increased positive regulation of nitric oxide biosynthetic process] which results in increased secretion of Nitric Oxide], in RAW 264.7 Cells (PMID 21191767)
- isoliquiritigenin inhibits the reaction [the compound results in increased positive regulation of nitric oxide biosynthetic process], in Microglia, Cell Line (PMID 23942037)
- kaempferol inhibits the reaction [the compound results in increased positive regulation of nitric oxide biosynthetic process], in RAW 264.7 Cells (PMID 15832817)
- kaempferol inhibits the reaction [[the compound results in increased positive regulation of nitric oxide biosynthetic process] which results in increased abundance of Nitrogen Oxides], in RAW 264.7 Cells (PMID 15832817)
- linderalactone inhibits the reaction [[the compound results in increased positive regulation of nitric oxide biosynthetic process] which results in increased abundance of Nitric Oxide], in RAW 264.7 Cells (PMID 37741124)
- linderalactone inhibits the reaction [[the compound results in increased positive regulation of nitric oxide biosynthetic process] which results in increased abundance of Nitric Oxide], in Bone Marrow, Macrophages, Cells, Cultured (PMID 37741124)
- the compound affects positive regulation of nitric oxide biosynthetic process, in Macrophages, Cell Line, Tumor (PMID 23774260)
- the compound affects positive regulation of nitric oxide biosynthetic process, in Macrophages, Cell Line (PMID 15453632, 23352929, 23791078)
- the compound affects positive regulation of nitric oxide biosynthetic process, in Microglia, Cell Line (PMID 23731018)
- [the compound co-treated with IFNG protein] affects positive regulation of nitric oxide biosynthetic process, in Macrophages, Cell Line (PMID 23831309)
- [the compound co-treated with IFNG protein] results in increased positive regulation of nitric oxide biosynthetic process, in RAW 264.7 Cells (PMID 10549876, 26784855)
- [the compound co-treated with IFNG protein] results in increased positive regulation of nitric oxide biosynthetic process, in Macrophages, Peritoneal (PMID 29718165)
- the compound results in increased positive regulation of nitric oxide biosynthetic process, in Cells, Cultured (PMID 23106696)
- the compound results in increased positive regulation of nitric oxide biosynthetic process, in Macrophages (PMID 21048310, 23106696)
- the compound results in increased positive regulation of nitric oxide biosynthetic process, in Macrophages, Cell Line (PMID 23415871, 25818598, 27568862)
- the compound results in increased positive regulation of nitric oxide biosynthetic process, in Macrophages, Cells, Cultured (PMID 26051520)
- the compound results in increased positive regulation of nitric oxide biosynthetic process, in Microglia, Cell Line (PMID 17109845, 23542513, 23942037)
- the compound results in increased positive regulation of nitric oxide biosynthetic process, in Macrophages, Cell Line, Transformed (PMID 17541474)
- the compound results in increased positive regulation of nitric oxide biosynthetic process, in RAW 264.7 Cells (PMID 15832817, 20304105, 20506077)
- the compound results in increased positive regulation of nitric oxide biosynthetic process, in Plasma (PMID 27568862)
- the compound results in increased positive regulation of nitric oxide biosynthetic process, in Microglia, Cells, Cultured (PMID 27444121)
- [the compound results in increased positive regulation of nitric oxide biosynthetic process] which results in increased abundance of Nitric Oxide, in RAW 264.7 Cells (PMID 15748625, 18981583, 21612567)
- [the compound results in increased positive regulation of nitric oxide biosynthetic process] which results in increased abundance of Nitric Oxide, in Bone Marrow, Macrophages, Cells, Cultured (PMID 37741124)
- [the compound results in increased positive regulation of nitric oxide biosynthetic process] which results in increased abundance of Nitric Oxide, in Microglia, Cell Line (PMID 36671029)
- [the compound results in increased positive regulation of nitric oxide biosynthetic process] which results in increased abundance of Nitrogen Oxides, in RAW 264.7 Cells (PMID 15832817)
- [the compound results in increased positive regulation of nitric oxide biosynthetic process] which results in increased secretion of Nitric Oxide, in RAW 264.7 Cells (PMID 21191767)
- [the compound results in increased positive regulation of nitric oxide biosynthetic process] which results in increased secretion of Nitrites, in Microglia, Cells, Cultured (PMID 27444121)
- malvidin-3-glucoside inhibits the reaction [the compound affects positive regulation of nitric oxide biosynthetic process], in Microglia, Cell Line (PMID 23731018)
- matairesinol inhibits the reaction [the compound results in increased positive regulation of nitric oxide biosynthetic process], in Macrophages (PMID 21048310)
- Menthol inhibits the reaction [[Alendronate co-treated with the compound] results in increased positive regulation of nitric oxide biosynthetic process], in RAW 264.7 Cells (PMID 20304105)
- Mercaptoethanol inhibits the reaction [linderalactone inhibits the reaction [[the compound results in increased positive regulation of nitric oxide biosynthetic process] which results in increased abundance of Nitric Oxide]], in RAW 264.7 Cells (PMID 37741124)
- NFE2L2 protein inhibits the reaction [the compound results in increased positive regulation of nitric oxide biosynthetic process], in Microglia, Cell Line (PMID 23542513)
- NFE2L2 protein promotes the reaction [5-hydroxy-3,6,7,8,3',4'-hexamethoxyflavone inhibits the reaction [the compound results in increased positive regulation of nitric oxide biosynthetic process]], in Microglia, Cell Line (PMID 23542513)
- nickel sulfate promotes the reaction [the compound results in increased positive regulation of nitric oxide biosynthetic process], in Macrophages, Cell Line (PMID 23415871)
- Oils, Volatile inhibits the reaction [the compound results in increased positive regulation of nitric oxide biosynthetic process], in RAW 264.7 Cells (PMID 30578595)
- pinoresinol inhibits the reaction [[the compound results in increased positive regulation of nitric oxide biosynthetic process] which results in increased secretion of Nitric Oxide], in RAW 264.7 Cells (PMID 21191767)
- Plant Extracts inhibits the reaction [the compound affects positive regulation of nitric oxide biosynthetic process], in Macrophages, Cell Line (PMID 23352929)
- Plant Extracts inhibits the reaction [the compound affects positive regulation of nitric oxide biosynthetic process], in Microglia, Cell Line (PMID 23731018)
- Plant Extracts inhibits the reaction [the compound results in increased positive regulation of nitric oxide biosynthetic process], in RAW 264.7 Cells (PMID 28137607)
- Plant Oils inhibits the reaction [the compound results in increased positive regulation of nitric oxide biosynthetic process], in RAW 264.7 Cells (PMID 28906110)
- platycodin D inhibits the reaction [[the compound results in increased positive regulation of nitric oxide biosynthetic process] which results in increased abundance of Nitric Oxide], in RAW 264.7 Cells (PMID 15748625)
- plumbagin inhibits the reaction [the compound results in increased positive regulation of nitric oxide biosynthetic process], in Microglia, Cell Line (PMID 23942037)
- Polymyxins inhibits the reaction [[the compound co-treated with IFNG protein] affects positive regulation of nitric oxide biosynthetic process], in Macrophages, Cell Line (PMID 23831309)
- prim-O-glucosylcimifugin inhibits the reaction [the compound results in increased positive regulation of nitric oxide biosynthetic process], in RAW 264.7 Cells (PMID 28839360)
- prolinedithiocarbamate inhibits the reaction [the compound results in increased positive regulation of nitric oxide biosynthetic process], in RAW 264.7 Cells (PMID 29906494)
- prosapogenin D methyl ester inhibits the reaction [[the compound results in increased positive regulation of nitric oxide biosynthetic process] which results in increased abundance of Nitric Oxide], in RAW 264.7 Cells (PMID 18981583)
- pterostilbene inhibits the reaction [the compound affects positive regulation of nitric oxide biosynthetic process], in Microglia, Cell Line (PMID 23731018)
- pyrazolanthrone inhibits the reaction [the compound results in increased positive regulation of nitric oxide biosynthetic process], in RAW 264.7 Cells (PMID 29906494)
- Quercetin inhibits the reaction [the compound results in increased positive regulation of nitric oxide biosynthetic process], in RAW 264.7 Cells (PMID 15832817)
- Quercetin inhibits the reaction [[the compound results in increased positive regulation of nitric oxide biosynthetic process] which results in increased abundance of Nitrogen Oxides], in RAW 264.7 Cells (PMID 15832817)
- Resveratrol analog inhibits the reaction [the compound affects positive regulation of nitric oxide biosynthetic process], in Macrophages, Cell Line (PMID 23791078)
- Resveratrol inhibits the reaction [the compound affects positive regulation of nitric oxide biosynthetic process], in Microglia, Cell Line (PMID 23731018)
- Resveratrol inhibits the reaction [the compound results in increased positive regulation of nitric oxide biosynthetic process], in Microglia, Cell Line (PMID 23942037)
- ridaifen-B inhibits the reaction [the compound results in increased positive regulation of nitric oxide biosynthetic process], in RAW 264.7 Cells (PMID 29906493)
- Rotenone inhibits the reaction [the compound results in increased positive regulation of nitric oxide biosynthetic process], in RAW 264.7 Cells (PMID 29906494)
- rutecarpine inhibits the reaction [the compound results in increased positive regulation of nitric oxide biosynthetic process], in Microglia, Cell Line (PMID 17109845)
- salvin inhibits the reaction [the compound results in increased positive regulation of nitric oxide biosynthetic process], in Microglia, Cell Line (PMID 23942037)
- sanggenone C inhibits the reaction [[the compound results in increased positive regulation of nitric oxide biosynthetic process] which results in increased abundance of Nitric Oxide], in RAW 264.7 Cells (PMID 21612567)
- sanggenon O inhibits the reaction [[the compound results in increased positive regulation of nitric oxide biosynthetic process] which results in increased abundance of Nitric Oxide], in RAW 264.7 Cells (PMID 21612567)
- SB 203580 inhibits the reaction [the compound results in increased positive regulation of nitric oxide biosynthetic process], in RAW 264.7 Cells (PMID 29906494)
- spinasterol inhibits the reaction [[the compound results in increased positive regulation of nitric oxide biosynthetic process] which results in increased abundance of Nitric Oxide], in Microglia, Cell Line (PMID 36671029)
- SR 144528 inhibits the reaction [ridaifen-B inhibits the reaction [the compound results in increased positive regulation of nitric oxide biosynthetic process]], in RAW 264.7 Cells (PMID 29906493)
- STAT3 protein inhibits the reaction [prim-O-glucosylcimifugin inhibits the reaction [the compound results in increased positive regulation of nitric oxide biosynthetic process]], in RAW 264.7 Cells (PMID 28839360)
- stigmast-7-enol inhibits the reaction [[the compound results in increased positive regulation of nitric oxide biosynthetic process] which results in increased abundance of Nitric Oxide], in Microglia, Cell Line (PMID 36671029)
- sulforaphane inhibits the reaction [the compound results in increased positive regulation of nitric oxide biosynthetic process], in Microglia, Cell Line (PMID 23942037)
- syringaresinol inhibits the reaction [[the compound results in increased positive regulation of nitric oxide biosynthetic process] which results in increased secretion of Nitric Oxide], in RAW 264.7 Cells (PMID 21191767)
- tanshinone analog inhibits the reaction [the compound results in increased positive regulation of nitric oxide biosynthetic process], in RAW 264.7 Cells (PMID 29906494)
- Thalidomide analog inhibits the reaction [the compound results in increased positive regulation of nitric oxide biosynthetic process], in Macrophages, Cells, Cultured (PMID 26051520)

Compound: Lipopolysaccharides (MeSH D008070)
